Compound: Bruceantinol
KEGG compound C08750

Properties
  Formula: C30H38O13
  Exact mass: 606.2312
  Mol weight: 606.61

Classification
  Phytochemical compounds > Terpenoids > Triterpenoids (C30) > Dammarenes

Cross-references
  CAS: 53729-52-5
  PubChem: 10943
  KNApSAcK: C00003700
  NIKKAJI: J20.618K
